MNXR173928: liquiritigenin,NADPH:oxygen oxidoreductase (licodione-forming)

Reaction: (2S)-liquiritigenin (MNXM1370925) + NAD(P)H (MNXM162231) + O2 (MNXM735438) = NAD(P) (MNXM137) + Licodione (MNXM732887) + H2O (WATER)
Not balanced or not checked.
EC numbers: 1.14.13.87 (Transferred entry: 1.14.14.140)

The same reaction in each source database:
- ModelSEED rxn17101 (liquiritigenin,NADPH:oxygen oxidoreductase (licodione-forming); 1.14.13.87-RXN.c; licodione synthase): O2 + H+ + Liquiritigenin + NADH-P-OR-NOP = H2O + Licodione + NAD-P-OR-NOP
- ModelSEED rxn27465 (licodione synthase; 1.14.13.87-RXN.r; liquiritigenin,NADPH:oxygen oxidoreductase (licodione-forming)): O2 + H+ + Liquiritigenin + NADH-P-OR-NOP = H2O + Licodione + NAD-P-OR-NOP
